MNXR192989: reaction in the MetaNetX namespace

Reaction: UDP + (beta-D-glucosyl)-O-mycofactocinone + H(+) = pre-mycofactocin + UDP-alpha-D-glucose
Mass and charge balanced.
Compounds:
- UDP (MNXM1102128; chebi:58223), C9H11N2O12P2, charge -3, SMILES O=C1C=CN([C@@H]2O[C@H](COP(=O)([O-])OP(=O)([O-])[O-])[C@@H](O)[C@H]2O)C(=O)N1
- (beta-D-glucosyl)-O-mycofactocinone (MNXM1119522; chebi:156519), C19H25NO8, charge 0, SMILES CC1(C)C(=O)C(=O)NC1CC1=CC=C(O[C@@H]2O[C@H](CO)[C@@H](O)[C@H](O)[C@H]2O)C=C1
- H(+) (MNXM1; mnx:PROTON), H, charge 1, SMILES [H+]
- pre-mycofactocin (MNXM1115706; chebi:150862), C13H15NO3, charge 0, SMILES CC1(C)C(=O)C(=O)NC1CC1=CC=C(O)C=C1
- UDP-alpha-D-glucose (MNXM1364019; chebi:58885), C15H22N2O17P2, charge -2, SMILES O=C1C=CN([C@@H]2O[C@H](COP(=O)([O-])OP(=O)([O-])O[C@H]3O[C@H](CO)[C@@H](O)[C@H](O)[C@H]3O)[C@@H](O)[C@H]2O)C(=O)N1
EC numbers: 2.4.1.M64

The same reaction in each source database:
- MetaCyc RXN-21251: UDP-alpha-D-glucose + PMFT => MFT-1 + UDP + H+
